MNXR189772: Alkyl glycerol phosphocholine acetyl transferase

Reaction: acetyl-CoA + a 1-O-alkyl-sn-glycero-3-phosphocholine = 1-alkyl 2-acteylglycerol 3-phosphocholine (homo sapiens) + CoA
Not balanced or not checked.

The same reaction in each source database:
- BiGG PAFS (Alkyl glycerol phosphocholine acetyl transferase): Coenzyme A + 1-alkyl 2-acteylglycerol 3-phosphocholine (homo sapiens) = Acetyl-CoA + 1-alkyl 2-lysoglycerol 3-phosphocholine
